# The G-protein-coupled receptor (GPCR) Family (TC 9.A.14) (part 2 of 4)

Transporter Classification Database family. Class 9: Incompletely Characterized Transport Systems; subclass 9.A: Recognized transporters of unknown biochemical mechanism. Superfamily: Transporter-Opsin-G protein-coupled receptor (TOG) Superfamily. 217 transport systems.

9.A.14.3.18  5-Hydroxytryptamine (serotonin) receptor 4, HTR4, of 338 aas and 7 TMSs. This is one of the several different receptors for 5-hydroxytryptamine (serotonin), a biogenic hormone that functions as a neurotransmitter, a hormone, and a mitogen. The activity of this receptor is mediated by G proteins that stimulate adenylate cyclase. The tmAC/PKA/CatSper channel signals via the 5-HT4 receptor, and after sAC and PKA are activated by such stimulation, sperm hyperactivation is enhanced (Sakamoto et al. 2021).
  Example: HTR4 of Homo sapiens
  Protein: HTR4 (Q13639) - 5-hydroxytryptamine receptor 4 - Homo sapiens (Human) - 7 TMS - Cell membrane / Multi-pass membrane protein

9.A.14.3.19  C5a anaphylatoxin chemotactic receptor 1 of 463 aas and 7 TMSs in a 5 + 2 arrangement. The structural basis of sensory receptor evolution in the octopus has been revealed (Allard et al. 2023).
  Example: C5a chemotaxis receptor of Octopus bimaculoides
  Protein: XP_052830503 - XP_052830503.1 C5a anaphylatoxin chemotactic receptor 1 - Octopus bimaculoides - 7 TMS

9.A.14.3.20  Octopamine Receptor, OamB, of 645 aas and 7 TMSs. It is a receptor for octopamine (OA) which is a neurotransmitter, neurohormone and neuromodulator in invertebrates (Han et al. 1998). It stimulates intracellular accumulation of cAMP and Ca2+ following ligand binding (Balfanz et al. 2005). Leads to breakdown of the posterior follicle wall, resulting in ovulation (Deady and Sun 2015). Also plays a role in social behavior by modulating male agression (Luo et al. 2014).
  Example: OamB of Drosophila melanogaster
  Protein: Oamb (Q7JQF1) - Octopamine receptor Oamb - Drosophila melanogaster (Fruit fly) - 7 TMS - Cell membrane / Multi-pass membrane protein

9.A.14.3.21  
  Protein: DRD1 (P21728) - Dopamine receptor D1 - Homo sapiens (Human)

9.A.14.3.22  
  Protein: HRH1 (P35367) - Histamine H1 receptor - Homo sapiens (Human)

9.A.14.4.1  Calcitonin receptor
  Example: Calcitonin receptor of Homo sapiens (P30988) [Animals]
  Protein: CALCR (P30988) - Calcitonin receptor - Homo sapiens (Human) - 7 TMS - Cell membrane / Multi-pass membrane protein
  Structures: 5II0, 5UZ7, 6NIY, 6PFO, 6PGQ
  PMIDs: 1331173, 8078488, 7588285, 8143880, 10570950, 12853948, 15489334, 15340161, 7720653, 7733946, 15086532, 9675109, 9571205, 9817931
  Pfam: PF00002, PF02793

9.A.14.4.2  PDF receptor
  Example: PDF receptor of Drosophila melanogaster (Q9W4Y2) [Animals]
  Protein: Pdfr (Q9W4Y2) - PDF receptor - Drosophila melanogaster (Fruit fly) - 7 TMS - Cell membrane / Multi-pass membrane protein
  PMIDs: 10731132, 12537572, 10731137, 16242402, 16242403, 16242407
  Pfam: PF00002, PF02793

9.A.14.4.3  Corticotropin-releasing factor receptor-1, CRHR1. The structure is known (Hollenstein et al. 2013). Structural changes in CRFR1 upon antagonist binding and the role of single nucleotide polymorphisms have been investigated (Latek 2017). This G-protein coupled receptor for CRH (corticotropin-releasing factor) and UCN (urocortin) has high affinity for CRH and UCN. Ligand binding causes a conformation change that triggers signaling via guanine nucleotide-binding proteins (G proteins) and down-stream effectors such as adenylate cyclase. CRHR1 promotes the activation of adenylate cyclase, leading to increased intracellular cAMP levels. It inhibits the activity of the calcium channel CACNA1H (TC# 1.A.1.11.5) (Tao et al. 2008). Required for normal embryonic development of the adrenal gland and for normal hormonal responses to stress. Plays a role in the response to anxiogenic stimuli.
  Example: CRHR1 of Homo sapiens (P34998) [Animals]
  Protein: CRHR1 (P34998) - Corticotropin-releasing hormone receptor 1 - Homo sapiens (Human) - 7 TMS - Cell membrane / Multi-pass membrane protein
  Structures: 2L27, 3EHS, 3EHT, 3EHU, 4K5Y, 4Z9G, 6P9X, 6PB0
  PMIDs: 7692441, 8243652, 9757017, 7811272, 10598591, 19054851, 15489334, 11425856, 20966082, 18801728, 20843795
  Pfam: PF00002, PF02793

9.A.14.4.4  Diuretic hormone receptor
  Example: Diuretic hormone receptor of Acheta domesticus (Q16983) [Animals]
  Protein: Q16983 - Diuretic hormone receptor - Acheta domesticus (House cricket) - 7 TMS - Cell membrane / Multi-pass membrane protein
  PMIDs: 8673074
  Pfam: PF00002, PF02793

9.A.14.4.5  Gastric inhibitory polypeptide receptor
  Example: Gastric inhibitory polypeptide receptor of Homo Sapiens (P48546) [Animals]
  Protein: GIPR (P48546) - Gastric inhibitory polypeptide receptor - Homo sapiens (Human) - 7 TMS - Cell membrane / Multi-pass membrane protein
  Structures: 2QKH, 4HJ0, 6DKJ
  PMIDs: 7589426, 7556958, 8575774, 15057824, 15489334, 17715056
  Pfam: PF00002, PF02793

9.A.14.4.6  Glucagon-like peptide 1 receptor, Glp-1, of 463 aas and 7 TMSs. It is a class B GPCR, a G-protein coupled receptor for glucagon-like peptide 1 (GLP-1) (Lau et al. 2015, Song et al. 2017). Ligand binding triggers activation of a signaling cascade that leads to the activation of adenylyl cyclase and increased intracellular cAMP levels (Hennen et al. 2016, Song et al. 2017). It plays a role in regulating insulin secretion in response to GLP-1. Water molecules contribute to activation of GLP-1R and resembles water dynamics in parts of the transmembrane region found in earlier studies of rhodopsin-like GPCRs (Poudel and Leitner, 2022). It increases preingestive satiation via hypothalamic circuits (Kim et al., 2024).
  Example: Glucagon-like peptide 1 receptor, Glp-1, of Homo sapiens (P43220) [Animals]
  Protein: GLP1R (P43220) - Glucagon-like peptide 1 receptor - Homo sapiens (Human) - 7 TMS - Cell membrane / Multi-pass membrane protein
  Structures: 3C59, 3C5T, 3IOL, 4ZGM, 5E94, 5NX2, 5OTT, 5OTU, 5OTV, 5OTW, 5OTX, 5VEW, 5VEX, 6B3J, 6GB1, 6KJV, 6KK1, 6KK7, 6LN2, 6ORV, 6VCB, 6X18, 6X19, 6X1A, 7C2E
  PMIDs: 8405712, 8404634, 8216285, 7517895, 7843404, 14574404, 15489334, 9213353, 20869417, 21901419, 18287102
  Pfam: PF00002, PF02793

9.A.14.4.7  Growth hormone-releasing hormone receptor
  Example: Growth hormone-releasing hormone receptor of Homo sapiens (Q02643) [Animals]
  Protein: GHRHR (Q02643) - Growth hormone-releasing hormone receptor - Homo sapiens (Human) - 7 TMS - Cell membrane / Multi-pass membrane protein
  Structures: 2XDG
  PMIDs: 1333056, 7680413, 12853948, 11232012, 10084571, 12534354, 16959974
  Pfam: PF00002, PF02793

9.A.14.4.8  Pituitary adenylate cyclase (AC)-activating polypeptide type 1 receptor of 468 aas and 7 TMSs. Aenylate cyclase 8E (AC8E) is a trunked form of adenylate cyclase in mammals that prevents the translocation of other ACs towards the plasma membrane, further reducing the cAMP responsiveness to extracellular signals. his dual inhibitory mechanism provides an additional level of regulation of cAMP-dependent signals integration (Legueux-Cajgfinger et al. 2023).
  Example: Pituitary adenylate cyclase-activating polypeptide type 1 receptor of Homo sapiens (P41586) [Animals]
  Protein: ADCYAP1R1 (P41586) - Pituitary adenylate cyclase-activating polypeptide type I receptor - Homo sapiens (Human) - 7 TMS - Cell membrane / Multi-pass membrane protein
  Structures: 2JOD, 3N94, 6LPB, 6M1H, 6M1I, 6P9Y
  PMIDs: 7902709, 14702039, 7851900, 17470806
  Pfam: PF00002, PF02793

9.A.14.4.9  Vasoactive intestinal polypeptide receptor 1
  Example: Vasoactive intestinal polypeptide receptor 1 of Homo sapiens (P32241) [Animals]
  Protein: VIPR1 (P32241) - Vasoactive intestinal polypeptide receptor 1 - Homo sapiens (Human) - 7 TMS - Cell membrane / Multi-pass membrane protein
  Structures: 1OF2, 1OGT, 3B3I, 3B6S, 3DTX, 3HCV, 5DEF, 5DEG, 5IB1, 5IB2, 5IB3, 5IB4, 5IB5
  PMIDs: 8390245, 8179610, 14702039, 15489334, 7917790, 7818527, 8926282, 9928020, 14734527, 18650441
  Pfam: PF00002, PF02793

9.A.14.4.10  Secretin receptor
  Example: Secretin receptor of Homo sapiens (P47872) [Animals]
  Protein: SCTR (P47872) - Secretin receptor - Homo sapiens (Human) - 7 TMS - Cell membrane / Multi-pass membrane protein
  Structures: 6WI9, 6WZG
  PMIDs: 7864894, 7612008, 7700244, 15815621
  Pfam: PF00002, PF02793

9.A.14.4.11  Parathyroid hormone/parathyroid hormone-related peptide-1 receptor, PTH1R, of 573 aas and 8 or 9 TMSs in a 1 + 7 or 8 TMS arrangement. PTH1R is a class B G protein-coupled receptor central to calcium homeostasis and a therapeutic target for osteoporosis and hypoparathyroidism. Zhao et al. 2019 reported the cryo-EM structure of human PTH1R bound to a long-acting PTH analog and the stimulatory G protein. The bound peptide adopted an extended helix with its amino terminus inserted deeply into the receptor TMS, which led to partial unwinding of the carboxyl terminus of TMS6 and induceed a sharp kink at the middle of this helix to allow the receptor to couple with the G protein, while the extracellular domain adopted multiple conformations (Zhao et al. 2019). A cryoEM structure of a complex of G(s) and the human parathyroid hormone type 1 receptor (PTH1R) bound to a PTH1R agonist, PCO371 has been reported (Kobayashi et al. 2023). PCO371 binds within an intracellular pocket of PTH1R and directly interacts with G(s). The PCO371-binding mode rearranges the intracellular region towards the active conformation without extracellularly induced allosteric signal propagation (Kobayashi et al. 2023). PCO371 stabilizes the outward-bent conformation of TMS 6, which facilitates binding to G proteins rather than beta-arrestins. Furthermore, PCO371 binds within the conserved intracellular pocket, activating 7 out of the 15 class B1 GPCRs (Kobayashi et al. 2023). Thus, class B1 GPCR activation is mediated by an intracellular agonist.
  Example: Parathyroid hormone/parathyroid hormone-related peptide receptor of Homo sapiens (Q03431) [Animals]
  Protein: PTH1R (Q03431) - Parathyroid hormone/parathyroid hormone-related peptide receptor - Homo sapiens (Human) - 9 TMS - Cell membrane / Multi-pass membrane protein
  Structures: 1BL1, 3C4M, 3H3G, 3L2J, 4Z8J, 5EMB, 6FJ3, 6NBF, 6NBH, 6NBI
  PMIDs: 8386612, 8397094, 7745008, 15489334, 10913300, 9737850, 18375760, 18611381, 19674967, 20172855, 7701349, 8703170, 9178745, 9745456, 10487664, 11850620, 15523647, 15240651, 15525660, 19061984
  Pfam: PF00002, PF02793

9.A.14.4.12  Calcitonin gene-related peptide type 1 receptor (CGRP type 1 receptor) (Calcitonin receptor-like receptor). It is involved in the regulation of vascular tone and the modulatioin of inflammatory and metabolic responses (Hendrikse et al. 2019). The high resoution 3-d structure is known, revealing its mechanism of receptor activation, including the conformational dynamics that occur upon agonist binding (Josephs et al. 2021).
  Example: CALCRL of Homo sapiens [Animals]
  Protein: CALCRL (Q16602) - Calcitonin gene-related peptide type 1 receptor - Homo sapiens (Human) - 7 TMS - Cell membrane / Multi-pass membrane protein
  Structures: 3AQF, 3N7P, 3N7R, 3N7S, 4RWF, 4RWG, 5V6Y, 6D1U, 6E3Y, 6UMG, 6UUN, 6UUS, 6UVA, 6V2E, 6ZHO, 6ZIS
  PMIDs: 8626685, 7818539, 14702039, 15815621, 15340161, 20826335, 22102369
  Pfam: PF00002, PF02793

9.A.14.4.13  Glucagon receptor of 477 aas and 7 TMSs (Family B GPCR; Hilger et al. 2020) (MacNeil et al. 1994). It is the G-protein coupled receptor for glucagon that plays a central role in the regulation of blood glucose levels and glucose homeostasis (Zhou et al. 2009). It does so by regulating the rate of hepatic glucose production by promoting glycogen hydrolysis and gluconeogenesis, and it mediates the responses to fasting. Ligand binding causes a conformation change that triggers signaling via guanine nucleotide-binding proteins (G proteins) and modulates the activity of down-stream effectors, such as adenylate cyclase. Promotes activation of adenylate cyclase and plays a role in signaling via a phosphatidylinositol-calcium second messenger system. The 3-D structure has been determined (Siu et al. 2013; Zhang et al. 2017). In addition, its structure with glucagon and two distinct classes of heterotrimeric G-proteins, Gs and Gi1, has been determined (Qiao et al. 2020; Chang et al. 2020).
  Example: GCGR of Homo sapiens
  Protein: GCGR (P47871) - Glucagon receptor - Homo sapiens (Human) - 7 TMS - Cell membrane / Multi-pass membrane protein
  Structures: 2A83, 3CZF, 4ERS, 4L6R, 4LF3, 5EE7, 5XEZ, 5XF1, 5YQZ, 6LMK, 6LML, 6WHC, 6WPW

9.A.14.5.1  Cyclic AMP receptor 1
  Example: Cyclic AMP receptor 1 of Dictyostelium discoideum (P13773) [Animals]
  Protein: carA-1 (P13773) - Cyclic AMP receptor 1 - Dictyostelium discoideum (Social amoeba) - 6 TMS - Membrane / Multi-pass membrane protein
  PMIDs: 3047871, 12097910, 15875012, 1692327, 1989903, 1849108, 8392183, 7925004, 8150078, 8120068, 7876207, 9334341, 7721769, 9341180, 9578623, 9880518, 11319871, 11422293, 11559759, 11923193, 12796308, 12912885, 15470253, 15574880, 17630977

9.A.14.5.2  GCR1 of 326 aas and 7 TMSs. Together with GPA1, may regulate the cell cycle via a signaling cascade that uses phosphatidylinositol-specific phospholipase C (PI-PLC) as an effector and inositol 1,4,5-trisphosphate (IP3) as a second messenger. Mediates responses to blue light and abscisic acid (Warpeha et al. 2007).
  Example: GCR1 of Arabidopsis thaliana (Mouse-ear cress)
  Protein: GCR1 (O04714) - G protein-coupled receptor 1 - Arabidopsis thaliana (Mouse-ear cress) - 7 TMS - Cell membrane / Multi-pass membrane protein

9.A.14.5.3  Putative cyclic AMP receptor of 428 aas and 7 TMSs (Kulkarni et al. 2005).
  Example: cAMP receptor of the plant pathogenic fungus, Magnaporthe grisea (Rice blast fungus) (Pyricularia oryzae)
  Protein: G4NCY6 - Uncharacterized protein - Magnaporthe oryzae (strain 70-15 / ATCC MYA-4617 / FGSC 8958) (Rice blast fungus) - 7 TMS

9.A.14.6.1  EGF-like module-containing mucin-like hormone receptor-like 1
  Example: EGF-like module-containing mucin-like hormone receptor-like 1 of Homo sapiens (Q14246) [Animals]
  Protein: ADGRE1 (Q14246) - Adhesion G protein-coupled receptor E1 - Homo sapiens (Human) - 7 TMS - Cell membrane / Multi-pass membrane protein
  PMIDs: 7601460, 15057824, 15489334
  Pfam: PF00002, PF07645, PF01825

9.A.14.6.2  CD97 antigen or adhesion GPCR (aGPCR, ADGRE5), of 835 aas amd 7 C-terminal TMSs, with one possible N-terminal TMS. The protein plays a role in tumorigenesis (Aust et al. 2016). Maser and Calvet 2020 reviewed structural and functional features shared by polycystin-1 (TC# 1.A.5.1.1) and the adhesion GPCRs and discussed the implications of such similarities for our understanding of the functions of this complicated protein (Thor and Liebscher 2023). The stachel binding site is within the 7TMS domain (Kleinau et al. 2023). The analyses of these authors extend the current view of aGPCR activation and exposes similarities and differences not only between diverse aGPCR members, but also compared to other GPCR classes.
  Example: CD97 antigen of Homo sapiens (P48960) [Animals]
  Protein: ADGRE5 (P48960) - Adhesion G protein-coupled receptor E5 - Homo sapiens (Human) - 7 TMS - Secreted
  Structures: 2BOU
  PMIDs: 7636245, 8786105, 8955192, 14702039, 15057824, 15489334, 11297558, 12829604, 14647991, 18691976, 18669648, 19159218, 19349973
  Pfam: PF00002, PF07645, PF01825

9.A.14.6.3  EGF, latrophilin and seven transmembrane domain-containing protein 1
  Example: EGF, latrophilin and seven transmembrane domain-containing protein 1 of Homo sapiens (Q9HBW9) [Animals]
  Protein: ADGRL4 (Q9HBW9) - Adhesion G protein-coupled receptor L4 - Homo sapiens (Human) - 7 TMS - Cell membrane / Multi-pass membrane protein
  PMIDs: 12975309, 16710414, 15489334, 11050079, 16335952
  Pfam: PF00002, PF12003, PF07645, PF01825

9.A.14.6.4  Cadherin EGF LAG seven-pass G-type receptor 1, CELSR1 of 3014 aas and 7 TMSs near the C-terminus. Association of CELSR1 with Frizzled-6 in Drosophiila melanogaster (see TC# 9.A.14.16.1 for Frizzeled-1) is important, enabling efficient Frizzled-6 delivery to the cell surface, providing a quality-control mechanism that ensures appropriate stoichiometry of these two planar cell polarity (PCP) proteins at cell boundaries (Tang et al. 2020).
  Example: Cadherin EGF LAG seven-pass G-type receptor 1 of Homo sapiens (Q9NYQ6) [Animals]
  Protein: CELSR1 (Q9NYQ6) - Cadherin EGF LAG seven-pass G-type receptor 1 - Homo sapiens (Human) - 8 TMS - Cell membrane / Multi-pass membrane protein
  PMIDs: 10716726, 10591208, 15489334, 18669648
  Pfam: PF00002, PF00028, PF12003, PF00008, PF01825, PF02793, PF00053, PF02210

9.A.14.6.5  Latrophilin receptor (Lat-2)
  Example: Lat-2 of Caenorhabditis elegans (B2MZA8) [Animals]
  Protein: lat-2 (B2MZA8) - Latrophilin-like protein LAT-2 - Caenorhabditis elegans - 7 TMS
  PMIDs: 9851916
  Pfam: PF00002

9.A.14.6.6  Brain-specific angiogenesis inhibitor 2
  Example: Brain-specific angiogenesis inhibitor 2 of Homo sapiens (O60241) [Animals]
  Protein: ADGRB2 (O60241) - Adhesion G protein-coupled receptor B2 - Homo sapiens (Human) - 7 TMS - Cell membrane / Multi-pass membrane protein
  PMIDs: 9533023, 16710414, 15489334
  Pfam: PF00002, PF12003, PF01825, PF00090

9.A.14.6.7  Adhesin G-protein-coupled receptor, BAI3 (ARGRB3) of 1522 aas. It plays a role in the regulation of synaptogenesis and dendritic spine formation, at least partly via interaction with ELMO1 and RAC1. It promotes myoblast fusion through ELMO/DOCK1 (Hamoud et al. 2014). Complement 1q-like protein inhibits insulin secretion froms pancreatic β-cells via BAI3 (Gupta et al. 2018).
  Example: BAI3 of Homo sapiens (Human)
  Protein: ADGRB3 (O60242) - Adhesion G protein-coupled receptor B3 - Homo sapiens (Human) - 9 TMS - Cell membrane / Multi-pass membrane protein
  Structures: 4DLO

9.A.14.6.8  Adhesion 6 protein-coupled receptor, ADGRL3, or latrophilin-3, LPHN3, of 1447 aas and 7 central TMSs. It plays a role in cell-cell adhesion and neuron guidance via its interactions with FLRT2 and FLRT3 that are expressed at the surface of adjacent cells (Lu et al. 2015). It also plays a role in the development of glutamatergic synapses in the cortex and determines the connectivity rates between the principal neurons in the cortex. Knockout of latrophilin-3 in rats causes hyperactivity, hyper-reactivity, under-response to amphetamine, and disrupted dopamine markers (Regan et al. 2019).
  Example: ADGRL3 of Homo sapiens
  Protein: ADGRL3 (Q9HAR2) - Adhesion G protein-coupled receptor L3 - Homo sapiens (Human) - 7 TMS - Cell membrane / Multi-pass membrane protein
  Structures: 5AFB, 5CMN, 6VHH

9.A.14.6.9  LATROPHILIN-2, ADGRL2 or Adhesion G protein-coupled receptor L2, LEC1, LPHH1, LPHN2 of 1459 aas. It is a calcium-independent receptor of low affinity for alpha-latrotoxin, an excitatory neurotoxin present in black widow spider venom which triggers massive exocytosis from neurons and neuroendocrine cells. This receptor has been implicated in the regulation of exocytosis (Moreno-Salinas et al. 2019; Burbach and Meijer 2019).
  Example: ADGRL2 of Homo sapiens
  Protein: ADGRL2 (O95490) - Adhesion G protein-coupled receptor L2 - Homo sapiens (Human) - 8 TMS - Membrane / Multi-pass membrane protein

9.A.14.6.10  Adhesion G-protein coupled receptor G2, ADGRG2, of 1017 aas and 8 TMSs, one N-terminal and 7 C-terminal. It may be involved in a signal transduction pathway controlling epididymal function and male fertility as well as fluid exchange within the epididymis (Wu et al. 2020). β-arrestin-1 acts as a scaffold for ADGRG2/CFTR complex formation in apical membranes, whereas specific residues of ADGRG2 confer coupling specificity for different G protein subtypes, which is critical for male fertility (Zhang et al. 2018).
  Example: ADGRG2 of Homo sapiens
  Protein: ADGRG2 (Q8IZP9) - Adhesion G protein-coupled receptor G2 - Homo sapiens (Human) - 8 TMS - Apical cell membrane / Multi-pass membrane protein

9.A.14.6.11  Full length G-protein coupled receptor 98 (GPR98) of 6306 aas and 7 C-terminal TMSs. It is also called the monogenic audiogenic seizure susceptibility protein 1 homologue, the usher syndrome type-2C protein, and the very large G-protein coupled receptor 1 (VLGR1). It plays a role in CNS development and exists as multiple processed isoforms.
  Example: GPR98 of Homo sapiens [Animals]
  Protein: ADGRV1 (Q8WXG9) - Adhesion G protein-coupled receptor V1 - Homo sapiens (Human) - 7 TMS - Cell membrane / Multi-pass membrane protein

9.A.14.6.12  Noelin1 (Olfactomedin-1) of 467 aas and one N-terminal TMS. It regulates and is an interactor of AMPAR ( see family description for TC# 1.A.10).
  Example: Noelin1 of Homo sapiens
  Protein: OLFM1 (Q6IMJ8) - NOELIN1_V1 - Homo sapiens (Human) - 1 TMS - Secreted

9.A.14.6.13  
  Protein: ADGRD1 (Q6QNK2) - Adhesion G protein-coupled receptor D1 - Homo sapiens (Human)

9.A.14.6.14  
  Protein: ADGRF1 (Q5T601) - Adhesion G protein-coupled receptor F1 - Homo sapiens (Human)

9.A.14.7.1  Metabotropic glutamate receptor 1, class C. The parallel 7 TMS dimer is mediated by cholesterol, which suggests that signaling initiated by glutamate's interaction with the extracellular domain might be mediated via 7 TMS interactions within the full-length receptor dimer (Wu et al. 2014). This protein appears to be involved in regulation of the functions of glycine receptors (see TC# 1.A.9.3.1) (Zhang et al. 2019).
  Example: Metabotropic glutamate receptor 1 of Homo sapiens (Q13255) [Animals]
  Protein: GRM1 (Q13255) - Metabotropic glutamate receptor 1 - Homo sapiens (Human) - 7 TMS - Cell membrane / Multi-pass membrane protein
  Structures: 3KS9, 4OR2
  PMIDs: 7476890, 9076744, 14574404, 15489334, 10945991, 17053785, 18187866, 16959974
  Pfam: PF00003, PF01094, PF10606, PF07562

9.A.14.7.2  Extracellular calcium-sensing receptor of 1078 aas and 7 TMSs, designated CASR, GPRC2A, and PCAR1. It senses changes in the extracellular concentration of calcium ions and plays a key role in maintaining calcium homeostasis (Kim et al. 2016). In the inner ear membranous labyrinth, CaSR localizes exclusively to mitochondrion-rich cells, suggesting a unique role of the endolymphatic sac epithelium in CaSR-mediated sensing and control (Bächinger et al. 2019). The basolateral Ca2+-sensing receptor (TC# 9.A.14.7.2) has the ability to downregulate the activity of the NKCC1 transporter upon activation. Once transported into the tubule cells, sodium ions are actively transported across the basolateral membrane by the Na+,K+-ATPases, and chloride ions pass by facilitated diffusion through basolateral chloride channels. Potassium, however, is able to diffuse back into the tubule lumen through apical potassium channels, returning a net positive charge to the lumen and establishing a positive voltage between the lumen and interstitial space. This charge gradient is obligatory for the paracellular reabsorption of both calcium and magnesium ions. The calcium-sensing receptor (CaSR) modulates ocular surface chloride transport, and its inhibition promotes ocular surface hydration (Pasricha et al. 2024).
  Example: Extracellular calcium-sensing receptor of Homo sapiens (P41180) [Animals]
  Protein: CASR (P41180) - Extracellular calcium-sensing receptor - Homo sapiens (Human) - 7 TMS - Cell membrane / Multi-pass membrane protein
  Structures: 5FBH, 5FBK, 5K5S, 5K5T
  PMIDs: 7759551, 7677761, 8756555, 15489334, 7673400, 8613532, 16513638, 7916660, 7874174, 7726161, 8675635, 8698326, 8733126, 8813042, 9298824, 9253358, 9253359, 9661634, 10468915, 9920108, 10487661, 10023897, 10843194, 11762699, 11161843, 12050233, 12107202, 12241879, 12574188, 12915654, 15531522, 15579740, 14985373, 15551332, 15879434, 15572418, 16598859, 16608894, 17473068, 17698911, 18756473, 20846291, 21643651
  Pfam: PF00003, PF01094, PF07562

9.A.14.7.3  G-protein coupled receptor family C group 6 member A
  Example: G-protein coupled receptor family C group 6 member A of Homo sapiens (Q5T6X5) [Animals]
  Protein: GPRC6A (Q5T6X5) - G protein-coupled receptor family C group 6 member A - Homo sapiens (Human) - 7 TMS - Cell membrane / Multi-pass membrane protein
  PMIDs: 15194188, 14574404, 12044878, 15576628, 20947496
  Pfam: PF00003, PF01094, PF07562

9.A.14.7.4  Taste receptor type 1 member 2, TAS1R2, GPR71, TR2, of 839 aas and 7 C-terminal TMSs. Sweet substances are detected by taste-bud cells upon binding to the sweet-taste receptor, a T1R2/T1R3 heterodimeric G protein-coupled receptor (von Molitor et al. 2020).
  Example: Taste receptor type 1 member 2 of Homo sapiens (Q8TE23) [Animals]
  Protein: TAS1R2 (Q8TE23) - Taste receptor type 1 member 2 - Homo sapiens (Human) - 7 TMS - Cell membrane / Multi-pass membrane protein
  PMIDs: 11917125, 16710414
  Pfam: PF00003, PF01094, PF07562

9.A.14.7.5  Taste receptor type 1 member 1, TAS1
  Example: TAS1 of Homo spaiens [Animals]
  Protein: TAS1R1 (Q7RTX1) - Taste receptor type 1 member 1 - Homo sapiens (Human) - 6 TMS - Cell membrane / Multi-pass membrane protein

9.A.14.7.6  Vomeronasal type-2 receptor 1, Vmn2r1, of 912 aas and 7 C-terminal TMSs.
  Example: Vmn2r1 of Mus musculus
  Protein: Vmn2r1 (O70410) - Vomeronasal type-2 receptor 1 - Mus musculus (Mouse) - 7 TMS - Cell membrane / Multi-pass membrane protein

9.A.14.7.7  G-protein coupled receptor family C group 6 member A, Gprc6a, of 877 aas and 7 C-terminal TMSs. It is an olfactory receptor that is activated by amino acids that act as potent odorants in fish. It is most highly activated by basic amino acids such as L-lysine and L-arginine (Speca et al. 1999).
  Example: Gprc6a of Carassius auratus (Goldfish)
  Protein: gprc6a (Q9PW88) - G protein-coupled receptor family C group 6 member A - Carassius auratus (Goldfish) - 7 TMS - Cell membrane / Multi-pass membrane protein

9.A.14.7.8  Metabotropic glutamate receptor 5, mGluR5, GRM5, of 1212 aas and 7 TMSs. It is a G-protein-coupled receptor for glutamate. Ligand binding causes a conformation change that triggers signaling via guanine nucleotide-binding proteins (G proteins) and modulates the activity of down-stream effectors. Signaling activates a phosphatidylinositol-calcium second messenger system and generates a calcium-activated chloride current. GRM5 plays a role in the regulation of synaptic plasticity and the modulation of the neural network activity (Minakami et al. 1994). The structure of the transmembrane domain has been determined (Doré et al. 2014). The prevalence, presentation, and progression of Alzheimer's disease (AD) differ between men and women, although β-amyloid (Aβ) deposition is a pathological hallmark of AD in both sexes. Aβ-induced activation of the neuronal glutamate receptor mGluR5 is linked to AD progression. However, mGluR5 exhibits distinct sex-dependent profiles (Abd-Elrahman et al. 2020). mGluR5 isolated from male mouse cortical and hippocampal tissues bound with high affinity to Aβ oligomers, whereas mGluR5 from female mice exhibited no such affinity. This sex-selective Aβ-mGluR5 interaction is not depend on estrogen, but rather Aβ interaction with cellular prion protein (PrPC), which was detected only in male mouse brain homogenates. The ternary complex between mGluR5, Aβ oligomers, and PrPC was essential to elicit mGluR5-dependent pathological suppression of autophagy in primary neuronal cultures. Pharmacological inhibition of mGluR5 reactivated autophagy, mitigated Aβ pathology, and reversed cognitive decline in male APPswe/PS1ΔE9 mice, but not in their female counterparts. Aβ oligomers also bound with high affinity to human mGluR5 isolated from postmortem donor male cortical brain tissue, but not that from female samples, suggesting that this mechanism may be relevant to patients. mGluR5 does not contribute to Aβ pathology in females, highlighting the complexity of mGluR5 pharmacology and Aβ signaling that supports the need for sex-specific stratification in clinical trials assessing AD therapeutics (Abd-Elrahman et al. 2020). Co-activation of NMDAR and mGluRs controls protein nanoparticle-induced osmotic pressure in neurotoxic edema (Zheng et al. 2023).
  Example: GRM5 of Homo sapiens
  Protein: GRM5 (P41594) - Metabotropic glutamate receptor 5 - Homo sapiens (Human) - 7 TMS - Cell membrane / Multi-pass membrane protein

9.A.14.7.9  Glutamate metabolomic receptor 2, Grm2, of 872 aas with 1 N-terminal and 7 C-terminal TMSs. Ligand binding causes a conformation change that triggers signaling via guanine nucleotide-binding proteins (G proteins) and modulates the activity of down-stream effectors, such as adenylate cyclase. Signaling inhibits adenylate cyclase activity (Flor et al. 1995). It may mediate suppression of neurotransmission or may be involved in synaptogenesis or synaptic stabilization. It forms a complex with the serotonin receptor (González-Maeso et al. 2008) as well as with SNAT6, the glutamate/glutamine transporter (Gandasi et al. 2021).
  Example: Grm2 of Homo sapiens
  Protein: GRM2 (Q14416) - Metabotropic glutamate receptor 2 - Homo sapiens (Human) - 8 TMS - Cell membrane / Multi-pass membrane protein

9.A.14.7.10  Taste receptor TAS1R3, T1R3, TR3 of 852 aas and 7 C-terminal TMSs. TAS1R1/TAS1R3 responds to the umami (amino acid) taste stimuli (the taste of monosodium glutamate) (Li et al. 2002). TAS1R2/TAS1R3 recognizes diverse natural and synthetic sweeteners (Li et al. 2002), and this heterodimer as well as TAS1R1/TAS1R3 confers sweet-sensing abilities to songbirds (nearly half of all birds) (Toda et al. 2021). TAS1R3 is essential for the recognition and response to the disaccharide trehalose (Ariyasu et al. 2018). Sequence differences within and between species can significantly influence the selectivity and specificity of taste responses. This receptor may function in a parallel sweet-sensitive pathway, involving signaling mechanisms, neural processing, interactions with endocrine hormonal mechanisms, and sensitivity to different stimuli, and its physiological role in detecting the energy content of food in preparation for digestion (von Molitor et al. 2020).
  Example: TAS1R3 of Homo sapiens
  Substrates: monosodium L-glutamate, alpha,alpha-trehalose, sucrose, sweetening agent
  Protein: TAS1R3 (Q7RTX0) - Taste receptor type 1 member 3 - Homo sapiens (Human) - 7 TMS - Cell membrane / Multi-pass membrane protein

9.A.14.7.11  
  Substrates: ion
  Protein: GRM3 (Q14832) - Metabotropic glutamate receptor 3 - Homo sapiens (Human)

9.A.14.8.1  Olfactory receptor 1E1
  Example: Olfactory receptor 1E1 of Homo sapiens (P30953) [Animals]
  Protein: OR1E1 (P30953) - Olfactory receptor 1E1 - Homo sapiens (Human) - 7 TMS - Cell membrane / Multi-pass membrane protein
  PMIDs: 1370859, 10673334, 8004088, 12213199, 9500546, 14983052

9.A.14.8.2  Olfactory receptor, OR2AG1 of 316 aas and 7 TMSs (Song et al. 2009).
  Example: Olfactory receptor, OR2AG1 of Homo sapiens [Animals]
  Protein: OR2AG1 (Q9H205) - Olfactory receptor 2AG1 - Homo sapiens (Human) - 7 TMS - Cell membrane / Multi-pass membrane protein

9.A.14.8.3  Olfactory receptor OR51E2 of 320 aas and 7 TMSs. This olfactory receptor (Jovancevic et al. 2017) is activated by the odorant, beta-ionone, a synthetic terpenoid (Neuhaus et al. 2009). Its activity is propably mediated by G-proteins leading to the elevation of intracellular Ca2+, cAMP and activation of the protein kinases PKA and MAPK3/MAPK1 (Gelis et al. 2016). Stimulation of OR51E2 by beta-ionone affects melanocyte proliferation, differentiation, and melanogenesis and increases proliferation and migration of primary retinal pigment epithelial cells (Jovancevic et al. 2017). Activation by the short-chain fatty acids (SCFA), acetate, L-lactate and propionate, may positively regulate renin secretion and increase blood pressure (Pluznick et al. 2013). It may also be activated by steroid hormones and regulate cell proliferation (Neuhaus et al. 2009). The orthologues from bovine species are ~ 92% identical to the human ortholog, and there appears to be an expansion in the gene copt number of olfactory receptors (Low et al. 2022).
  Example: OR51E2 of Homo sapiens
  Protein: OR51E2 (Q9H255) - Olfactory receptor 51E2 - Homo sapiens (Human) - 7 TMS - Cell membrane / Multi-pass membrane protein

9.A.14.9.1  Prostaglandin E2 receptor EP1 subtype
  Example: Prostaglandin E2 receptor EP1 subtype of Homo sapiens (P34995) [Animals]
  Protein: PTGER1 (P34995) - Prostaglandin E2 receptor EP1 subtype - Homo sapiens (Human) - 7 TMS - Cell membrane / Multi-pass membrane protein
  PMIDs: 8253813, 15489334
  Pfam: PF00001

9.A.14.9.2  Prostaglandin E2 receptor, EP3 subtype, of 390 aas and 7 TMSs. Receptor for prostaglandin E2 (PGE2) (Adam et al. 1994). The activity of this receptor can couple to both the inhibition of adenylate cyclase mediated by G(i) proteins, and to an elevation of intracellular calcium (Kunapuli et al. 1994). It is required for normal development of fever in response to pyrinogens, including IL1B, prostaglandin E2 and bacterial lipopolysaccharide (LPS). It is required for normal potentiation of platelet aggregation by prostaglandin E2, and thus plays a role in the regulation of blood coagulation. Also required for increased HCO3- secretion in the duodenum in response to mucosal acidification, and thereby contributes to the protection of the mucosa against acid-induced ulceration, but it is not required for normal kidney function, normal urine volume and osmolality. It is a biomarker for endometriosis (Adam et al. 1994; Jiang et al. 2022).
  Example: PTGER3 of Homo sapiens
  Protein: PTGER3 (P43115) - Prostaglandin E2 receptor EP3 subtype - Homo sapiens (Human) - 7 TMS - Cell membrane / Multi-pass membrane protein

9.A.14.9.3  
  Protein: 9GG5_R

9.A.14.10.1  Gonadotropin-releasing hormone receptor
  Example: Gonadotropin-releasing hormone receptor of Homo sapiens (P30968) [Animals]
  Protein: GNRHR (P30968) - Gonadotropin-releasing hormone receptor - Homo sapiens (Human) - 7 TMS - Cell membrane / Multi-pass membrane protein
  PMIDs: 1333190, 8386108, 7534732, 9272108, 9259321, 15489334, 10366411, 9371856, 9425890, 10022417, 10084584, 10523035, 11397842, 11318785, 11397871, 11994356, 12679486
  Pfam: PF00001

9.A.14.10.2  Renal vasopressin receptor V1b (Hagiwara et al. 2013).
  Example: Vasopressin receptor V1b of Homo sapiens [Animals]
  Protein: AVPR1B (P47901) - Vasopressin V1b receptor - Homo sapiens (Human) - 7 TMS - Cell membrane / Multi-pass membrane protein

9.A.14.10.3  Vasopressin (receptor 2, AVPR2, AVP2, AVPV2) of 371 aas and 7 TMSs. Pharmacochaperones post-translationally enhance cell surface expression of V2 by increasing the conformational stability of wild-type and mutant vasopressin V2 receptors (Wüller et al. 2004). New developments and concepts in the diagnosis and management of diabetes insipidus (AVP-deficiency and resistance) have been summarized and involve AVPR2 (Angelousi et al. 2023).
  Example: AVPR2 of Homo sapiens [Animals]
  Protein: AVPR2 (P30518) - Vasopressin V2 receptor - Homo sapiens (Human) - 7 TMS - Cell membrane / Multi-pass membrane protein
  Structures: 6NI2, 6U1N

9.A.14.10.4  Dimeric oxytosin receptor, OxtR, of 389 aas and 7 TMSs. Superpotent behavior follows from the binding of oxytosin receptor-specific bivalent ligands to dimeric receptors based on a TMS1-TMS2 interface, and in this arrangement, only analogues with a well-defined spacer length (approximately 25 Å) precisely fit inside a channel-like passage between the two protomers of the dimer (Busnelli et al. 2016). The oxytocin receptor (OXTR) is involved in parturition and lactation of mammals as well as their emotional and social behaviors. Cholesterol acts on OXTR as an allosteric modulator, inducing a high-affinity state for orthosteric ligands. Stable binding of cholesterol to the receptor when it adopts an orthosteric ligand-bound state preserves the cholesterol-dependent activity of the receptor (Lemel et al. 2021).
  Example: OxtR of Homo sapiens
  Protein: OXTR (P30559) - Oxytocin receptor - Homo sapiens (Human) - 7 TMS - Cell membrane / Multi-pass membrane protein
  Structures: 6TPK